# C1c-C5a:*-*:C1c+C1y+O1a-C1c+C1y+O5a
KEGG reaction class RC00602 (atom-type changes at the reaction centre, the different atoms and the matched atoms)

Substrate-product pairs
- Tetrahydrobiopterin / 6-Lactoyl-5,6,7,8-tetrahydropterin

Reactions
- Tetrahydrobiopterin + NADP+ <=> 6-Lactoyl-5,6,7,8-tetrahydropterin + NADPH + H+ (R01813)

Pathways
- Folate biosynthesis (rn00790)
- Metabolic pathways (rn01100)

Orthologs
- sepiapterin reductase [EC:1.1.1.153] (K00072)
